Anks3-Anks6 complex
Mammalia, CORUM

Functions: kidney development; cilium
Cell line: HEK 293T cells
Purification: coimmunoprecipitation
Reference: PMID 25671767

Subunits (2):
- Anks3: Ankyrin repeat and SAM domain-containing protein 3
- Anks6: Ankyrin repeat and SAM domain-containing protein 6
